Reaction catalysed:
- TSAVLQ-|-SGFRK-NH2 and SGVTFQ-|-GKFKK the two peptides corresponding to the two self-cleavage sites of the SARS 3C-like proteinase are the two most reactive peptide substrates. The enzyme exhibits a strong preference for substrates containing Gln at P1 position and Leu at P2 position
Cofactors recorded on its proteins: Zn(2+) (2), Mn(2+) (2), Mg(2+) (2)

Swiss-Prot proteins (23 in 21 organisms):
- Bat coronavirus 133/2005 (BtCoV) (BtCoV/133/2005): 1a (P0C6F7)
- Bat coronavirus 279/2005 (BtCoV) (BtCoV/279/2005): 1a (P0C6F5)
- Bat coronavirus HKU3 (BtCoV) (SARS-like coronavirus HKU3): 1a (P0C6F8)
- Bat coronavirus HKU4 (BtCoV) (BtCoV/HKU4/2004): 1a (P0C6T4)
- Bat coronavirus HKU5 (BtCoV) (BtCoV/HKU5/2004): 1a (P0C6T5)
- Bat coronavirus HKU9 (BtCoV) (BtCoV/HKU9): 1a (P0C6T6)
- Bat coronavirus Rp3/2004 (BtCoV/Rp3/2004) (SARS-like coronavirus Rp3): 1a (P0C6T7)
- Bovine coronavirus (strain 98TXSF-110-ENT) (BCoV-ENT) (BCV): 1a (P0C6T8)
- Bovine coronavirus (strain 98TXSF-110-LUN) (BCoV-LUN) (BCV): 1a (P0C6T9)
- Bovine coronavirus (strain Mebus) (BCoV) (BCV): 1a (P0C6U0)
- Bovine coronavirus (strain Quebec) (BCoV) (BCV): 1a (P0C6U1)
- Human coronavirus HKU1 (isolate N1) (HCoV-HKU1): 1a (P0C6U3)
- Human coronavirus HKU1 (isolate N2) (HCoV-HKU1): 1a (P0C6U4)
- Human coronavirus HKU1 (isolate N5) (HCoV-HKU1): 1a (P0C6U5)
- Human coronavirus OC43 (HCoV-OC43): 1a (P0C6U7)
- Middle East respiratory syndrome-related coronavirus (isolate United Kingdom/H123990006/2012) (MERS-CoV) (Betacoronavirus England 1): 1a (K9N638)
- Murine coronavirus (strain 2) (MHV-2) (Murine hepatitis virus): 1a (P0C6U9)
- Murine coronavirus (strain A59) (MHV-A59) (Murine hepatitis virus): 1a (P0C6V0)
- Murine coronavirus (strain JHM) (MHV-JHM) (Murine hepatitis virus): 1a (P0C6V1)
- Severe acute respiratory syndrome coronavirus (SARS-CoV): rep (P0C6X7), 1a (P0C6U8)
- Severe acute respiratory syndrome coronavirus 2 (2019-nCoV) (SARS-CoV-2): rep (P0DTD1), P0DTC1

This is EC 3.4.22.69, SARS coronavirus main proteinase.
Other names: 3C-like protease; 3cLpro; coronavirus 3C-like protease; SARS coronavirus main protease; SARS-CoV 3CLpro enzyme; severe acute respiratory syndrome coronavirus main protease
Class: Hydrolases (EC 3.-.-.-) > Acting on peptide bonds (peptidases) (EC 3.4.-.-) > Cysteine endopeptidases (EC 3.4.22.-)
Comments:
- SARS coronavirus main protease is the key enzyme in SARS coronavirus replicase polyprotein processing.
- Belongs to peptidase family C30.
